EC 1.14.13.151: linalool 8-monooxygenase (BRENDA)
Synonyms: CYP111A2, cytochrome P-450 linalool 8-hydroxylase, cytochrome P-450-dependent linalool 8-hydroxylase, Cytochrome P450 111, Cytochrome P450lin, LIN reductase, linalool hydroxylase, linalool-8-monooxygenase, oxygenase, linalool 8-mono-, P45O1in